CDH8: pathway-derived functional interactions
Reactome functional interaction network. Organism: Homo sapiens.

- CDH8 is acted on by [catalysis, same complex, shared input] CTNNB1.
- CDH8 is functionally linked, without direction, to [same complex, shared input] ACTA1, ACTA2, ACTB, ACTBL2, ACTC1, ACTG1, ACTG2, CDH11, CTNNA1, CTNNA2, CTNND1, JUP.
- CDH8 is functionally linked, without direction, to [same complex] CTNNA3, CTNNAL1.
- CDH8 is functionally linked, without direction, to [shared input] CDH1, CDH10, CDH12, CDH13, CDH15, CDH16, CDH17, CDH18, CDH19, CDH20, CDH22, CDH23, CDH24, CDH3, CDH4, CDH5, CDH6, CDH7, CDH9, CDHR1, CDHR2, CELSR1, CELSR2, CELSR3, DCHS1, FAT1, FAT2, PCDH1, PCDH10, PCDH11X, PCDH11Y, PCDH12, PCDH15, PCDH20, PCDH7, PCDH8, PCDH9, PCDHA1, PCDHA10, PCDHA11, PCDHA12, PCDHA13, PCDHA2, PCDHA3, PCDHA4, PCDHA5, PCDHA6, PCDHA7, PCDHA8, PCDHA9, PCDHAC1, PCDHAC2, PCDHB1, PCDHB10, PCDHB11, PCDHB12, PCDHB13, PCDHB14, PCDHB15, PCDHB16, PCDHB2, PCDHB3, PCDHB4, PCDHB5, PCDHB6, PCDHB7, PCDHB8, PCDHGA1, PCDHGA10, PCDHGA11, PCDHGA12, PCDHGA2, PCDHGA3, PCDHGA5, PCDHGA6, PCDHGA7, PCDHGA8, PCDHGB1, PCDHGB2, PCDHGB4, PCDHGB6, PCDHGB7, PCDHGC3, PCDHGC4, PCDHGC5.